Flp prepilin peptidase A, FppA Flp prepilin peptidase A, FppA (fppA, PA4295)

Organism: Pseudomonas aeruginosa PAO1
Location: Cytoplasmic Membrane
General function: pilus assembly, Type IV pili-dependent localized adherence to host
Specific function: aspartic-type endopeptidase activity